Complex: Histone H3.3 complex
Species: Homo sapiens
Database: CORUM
Description: The H3.1 and H3.3 complexes contain distinct histone chaperones, CAF-1 and HIRA, that were shown to be necessary to mediate DNA-synthesis-dependent and -independent nucleosome assembly, respectively.
Functions: nucleus; protein-containing complex assembly
Purification: coimmunoprecipitation
Reference: PMID 14718166

Subunits (9):
- ASF1A (anti-silencing function 1A histone chaperone): Histone chaperone ASF1A
- ASF1B (anti-silencing function 1B histone chaperone): Histone chaperone ASF1B
- H3-3A (H3.3 histone A): Histone H3.3
- H4C1 (H4 clustered histone 1): Histone H4
- HAT1 (histone acetyltransferase 1): Histone acetyltransferase type B catalytic subunit
- HIRA (histone cell cycle regulator): Protein HIRA
- IPO4 (importin 4): Importin-4
- NASP (nuclear autoantigenic sperm protein): Nuclear autoantigenic sperm protein
- RBBP4 (RB binding protein 4, chromatin remodeling factor): Histone-binding protein RBBP4
